Cytochrome P450 81F3 (CYP81F3, UniProt Q0WTF4)

Organism: Arabidopsis thaliana
EC: 1.14.-.-

Function:
Involved in indole glucosinolate biosynthesis. Catalyzes hydroxylation reactions of the glucosinolate indole ring. Converts indol-3-yl-methylglucosinolate (I3M) to 4-hydroxy-indol-3-yl-methylglucosinolate (4OH-I3M) and/or 1-hydroxy-indol-3-yl-methylglucosinolate (1OH-I3M) intermediates. These hydroxy intermediates are converted to 4-methoxy-indol-3-yl-methylglucosinolate (4MO-I3M) and 1-methoxy-indol-3-yl-methylglucosinolate (1MO-I3M) by indole glucosinolate methyltransferase 1 and 2 (IGMT1 and IGMT2).

Reactions catalysed:
Glucobrassicin => 4-hydroxy-3-indolylmethyl-glucosinolate